LAT1 (SGD:S000005015)
GO-CAM causal activity model. Organism: Saccharomyces cerevisiae S288C.

Annotated activities:
- LAT1 has dihydrolipoyllysine-residue acetyltransferase activity [direct assay: PMID 2271545]
- LAT1 acts in pyruvate decarboxylation to acetyl-CoA [direct assay: PMID 7947791]
Other statements:
- LAT1 (located in mitochondrion) [high throughput direct assay: PMID 14562095]
- LAT1 (part of pyruvate dehydrogenase complex) [direct assay: PMID 9038189]